Organism: Homo sapiens

Complexes listed under this subunit:
HSPA1A, [this subunit] [PDB; PDB:7fgm]
[this subunit] x4 [PDB; PDB:3qx1, PDB:3qca, PDB:3r3m]

Subunit: FAF1